Organism: Pseudomonas aeruginosa PAO1
Location: Cytoplasmic Membrane
General function: negative regulation of DNA-templated transcription, initiation
Specific function: sigma factor antagonist activity

Protein: hypothetical protein (PA2895)